malonate-semialdehyde dehydrogenase (acetylating)
Rhea reaction RHEA:22992

Enzyme classification: EC 1.2.1.18, malonate-semialdehyde dehydrogenase (acetylating)
Equation: 3-oxopropanoate + NAD(+) + CoA = acetyl-CoA + CO2 + NADH
Left side:
- 3-oxopropanoate: CHEBI:33190; formula C3H3O3, charge -1; SMILES O=CCC(=O)[O-]
- NAD(+) [NAD(1−)]: CHEBI:57540; formula C21H26N7O14P2, charge -1; SMILES NC(=O)c1ccc[n+]([C@@H]2O[C@H](COP(=O)([O-])OP(=O)([O-])OC[C@H]3O[C@@H](n4cnc5c(N)ncnc54)[C@H](O)[C@@H]3O)[C@@H](O)[C@H]2O)c1
- CoA [coenzyme A(4−)]: CHEBI:57287; formula C21H32N7O16P3S, charge -4; SMILES CC(C)(COP(=O)([O-])OP(=O)([O-])OC[C@H]1O[C@@H](n2cnc3c(N)ncnc32)[C@H](O)[C@@H]1OP(=O)([O-])[O-])[C@@H](O)C(=O)NCCC(=O)NCCS
Right side:
- acetyl-CoA [acetyl-CoA(4−)]: CHEBI:57288; formula C23H34N7O17P3S, charge -4; SMILES CC(=O)SCCNC(=O)CCNC(=O)[C@H](O)C(C)(C)COP(=O)([O-])OP(=O)([O-])OC[C@H]1O[C@@H](n2cnc3c(N)ncnc32)[C@H](O)[C@@H]1OP(=O)([O-])[O-]
- CO2 [carbon dioxide]: CHEBI:16526; formula CO2, charge 0; SMILES O=C=O
- NADH [NADH(2−)]: CHEBI:57945; formula C21H27N7O14P2, charge -2; SMILES NC(=O)C1=CN([C@@H]2O[C@H](COP(=O)([O-])OP(=O)([O-])OC[C@H]3O[C@@H](n4cnc5c(N)ncnc54)[C@H](O)[C@@H]3O)[C@@H](O)[C@H]2O)C=CC1
Reaction SMILES (left to right): [H]C(=O)CC(=O)[O-].NC(=O)C1=CC=C[N+]([C@@H]2O[C@H](COP(=O)([O-])OP(=O)([O-])OC[C@H]3O[C@@H](N4C=NC5=C4N=CN=C5N)[C@H](O)[C@@H]3O)[C@@H](O)[C@H]2O)=C1.CC(C)(COP(=O)([O-])OP(=O)([O-])OC[C@H]1O[C@@H](N2C=NC3=C2N=CN=C3N)[C@H](O)[C@@H]1OP(=O)([O-])[O-])[C@@H](O)C(=O)NCCC(=O)NCCS>>CC(=O)SCCNC(=O)CCNC(=O)[C@H](O)C(C)(C)COP(=O)([O-])OP(=O)([O-])OC[C@H]1O[C@@H](N2C=NC3=C2N=CN=C3N)[C@H](O)[C@@H]1OP(=O)([O-])[O-].O=C=O.NC(=O)C1=CN([C@@H]2O[C@H](COP(=O)([O-])OP(=O)([O-])OC[C@H]3O[C@@H](N4C=NC5=C4N=CN=C5N)[C@H](O)[C@@H]3O)[C@@H](O)[C@H]2O)C=CC1
Status: approved, chemically balanced.
Gene Ontology function: GO:0018478 malonate-semialdehyde dehydrogenase (acetylating, [NAD(P)+]) activity
Cross-references: MetaCyc RXN-2902; MetaCyc RXN-9958; KEGG R00705

Literature: PMID:13846369, PMID:16332250, PMID:13712439
